Dengue virus and the host innate immune response
Dengue virus and the host innate immune response. Naoko Uno, et al. Emerg Microbes Infect. 2018;7:167. PMC6177401, F4

Nonstructural proteins block signaling pathways after virus recognition and inhibit type I IFN production. NS3 and NS4a block retinoic acid-inducible gene I (RIG-I) translocation to mitochondria (red). NS2a and NS4b from DENV1, -2, -4 (green) and NS4a from DENV1 (light green) inhibit the activation of TANK-binding kinase 1 (TBK1), blocking the RIG-I/mitochondrial antiviral signaling (MAVS) signaling pathway and IFNβ induction. NS2b targets cyclic GMP-AMP synthase (cGAS) for autophagy–lysosome-dependent degradation and prevents mitochondrial DNA sensing (purple). NS2b/3 protease inhibits IFN production by cleaving stimulator of interferon gene (STING) (pink). NS4b inhibits RNAi by binding to Dicer, preventing the biogenesis of miRNA. NS3 will also block RNAi by binding to heat-shock cognate 70, an essential protein for creating RISC, and inhibit TRBP–Argonaute interaction and RISC formation (blue). DENV will exploit the autophagy pathway and use autophagosomes for replication, assembly and maturation, and evasion of neutralizing antibodies during transmission (red)

Candidate Homo sapiens genes, from OCR of the figure and alias matching: TLR3, TLR7, CGAS, MYD88, TRAF6, TRAF3, MAVS, TBK1, IRF3, IRF7, DROSHA
